Curated chemical-gene interactions, Comparative Toxicogenomics Database
Organism: Homo sapiens

Interactions in context:
- IL10 gene polymorphism affects the susceptibility to the compound (PMID 20485159)
- IL13 gene polymorphism affects the susceptibility to the compound (PMID 20485159)
- IL4 gene polymorphism affects the susceptibility to the compound (PMID 20485159)
- IL4RA gene polymorphism affects the susceptibility to the compound (PMID 20485159)
- MS4A2 gene polymorphism affects the susceptibility to the compound (PMID 20485159)

Effects on cell and tissue processes:
- the compound results in increased cell death, in HeLa Cells (PMID 26776669)

Compound: beta-Lactams (MeSH D047090)
